PMP22: pathway-derived functional interactions
Reactome functional interaction network. Organism: Homo sapiens.

PMP22 is functionally linked, without direction, to [same complex, shared input] ITGA6, ITGB4.